Organism: Homo sapiens

## Subunits
Cell division protein kinase 9 (CDK9, UniProt P50750), EC 2.7.11.22; 2.7.11.23. Member of the cyclin-dependent kinase pair (CDK9/cyclin- T) complex, also called positive transcription elongation factor b (P-TEFb), which facilitates the transition from abortive to production elongation by phosphorylating the CTD (C-terminal domain) of the large subunit of RNA polymerase II (RNAP II), SUPT5H and RDBP. The CDK9/cyclin-K complex has also a kinase activity toward CTD of RNAP II and can substitute for P-TEFb in vitro
HIV Tat-specific factor 1 (HTATSF1, UniProt O43719). Functions as a general transcription factor playing a role in the process of transcriptional elongation. May mediate the reciprocal stimulatory effect of splicing on transcriptional elongation. In case of infection by HIV-1, it is up-regulated by the HIV-1 proteins NEF and gp120, acts as a cofactor required for the Tat-enhanced transcription of the virus.
Nucleolin (NCL, UniProt P19338). Nucleolin is the major nucleolar protein of growing eukaryotic cells. It is found associated with intranucleolar chromatin and pre-ribosomal particles. It induces chromatin decondensation by binding to histone H1. It is thought to play a role in pre-rRNA transcription and ribosome assembly. May play a role in the process of transcriptional elongation. Binds RNA oligonucleotides with 5'-UUAGGG-3' repeats more tightly than the telomeric single-stranded DNA 5'-TTAGGG-3' repeats.
DNA-directed RNA polymerase II subunit RPB1 (POLR2A, UniProt P24928), EC 2.7.7.6; 2.7.7.48. DNA-dependent RNA polymerase catalyzes the transcription of DNA into RNA using the four ribonucleoside triphosphates as substrates. Largest and catalytic component of RNA polymerase II which synthesizes mRNA precursors and many functional non-coding RNAs. Forms the polymerase active center together with the second largest subunit. Pol II is the central component of the basal RNA polymerase II transcription machinery. It is composed of mobile elements that move relative to each other. RPB1 is part of the core element with the central large cleft, the clamp element that moves to open and close the cleft and the jaws that are thought to grab the incoming DNA template. At the start of transcription, a single stranded DNA template strand of the promoter is positioned within the central active site cleft of Pol II. A bridging helix emanates from RPB1 and crosses the cleft near the catalytic site and is thought to promote translocation of Pol II by acting as a ratchet that moves the RNA-DNA hybrid through the active site by switching from straight to bent conformations at each step of nucleotide addition. During transcription elongation, Pol II moves on the template as the transcript elongates. Elongation is influenced by the phosphorylation status of the C-terminal domain (CTD) of Pol II largest subunit (RPB1), which serves as a platform for assembly of factors that regulate transcription initiation, elongation, termination and mRNA processing. Acts as a RNA-dependent RNA polymerase when associated with small delta antigen of Hepatitis delta virus, acting both as a replicate and transcriptase for the viral RNA circular genome.
Transcription elongation factor SPT5 (SUPT5H, UniProt O00267). Component of the DRB sensitivity-inducing factor complex (DSIF complex), which regulates mRNA processing and transcription elongation by RNA polymerase II. DSIF positively regulates mRNA capping by stimulating the mRNA guanylyltransferase activity of RNGTT/CAP1A. DSIF also acts cooperatively with the negative elongation factor complex (NELF complex) to enhance transcriptional pausing at sites proximal to the promoter. Transcriptional pausing may facilitate the assembly of an elongation competent RNA polymerase II complex. DSIF and NELF promote pausing by inhibition of the transcription elongation factor TFIIS/S-II. TFIIS/S-II binds to RNA polymerase II at transcription pause sites and stimulates the weak intrinsic nuclease activity of the enzyme. Cleavage of blocked transcripts by RNA polymerase II promotes the resumption of transcription from the new 3' terminus and may allow repeated attempts at transcription through natural pause sites. DSIF can also positively regulate transcriptional elongation and is required for the efficient activation of transcriptional elongation by the HIV-1 nuclear transcriptional activator, Tat. DSIF acts to suppress transcriptional pausing in transcripts derived from the HIV-1 LTR and blocks premature release of HIV-1 transcripts at terminator sequences.

Enzyme or complex: RNA pol II containing coactivator complex Tat-SF